# C8x-C8y:*-C1y:C8x+C8y-C8y+C8y; C8x-C8y:*-O1a:C8x+C8y-C8y+C8y; N1a-N1x:*-C1y:C1b-C1x; O1a-O2a:*-C1a:C8y-C8y; O1a-O2a:*-C1a:C8y-C8y
KEGG reaction class RC02205 (atom-type changes at the reaction centre, the different atoms and the matched atoms)

Substrate-product pairs
* Dopamine / Anhalonidine

Reactions
* Dopamine <=> Anhalonidine (R08513)
